Candidate Homo sapiens genes, from OCR of the figure and alias matching: MPP1, CA1, MAG, LRAT

Caption: Visualization of KEGG pathway of the genes altered in the CUBN neighborhood in CRC. Vitamin digestion and absorption.
Paper: Bioinformatics for The Prognostic Value and Function of Cubilin (CUBN) in Colorectal Cancer. Yibin Wu, et al. Med Sci Monit. 2020;26:e922447-1-e922447-11. PMC7702664, F5
Pathway figure: Visualization of KEGG pathway of the genes altered in the CUBN neighborhood in CRC
